# hepoxilin A3 hydrolase
KEGG reaction R07036

[Equation]
Hepoxilin A3 + H2O <=> Trioxilin A3

[Compounds]
  H2O (C00001, H2O)
  Hepoxilin A3 (C14808, C20H32O4)
  Trioxilin A3 (C14809, C20H34O5)

[Substrate-product pairs]
  Hepoxilin A3 / Trioxilin A3 (RC01184)

[Pathways]
  Arachidonic acid metabolism (map00590)

[Enzymes]
  hepoxilin-epoxide hydrolase (EC 3.3.2.7)
